(R)-glycerate:NAD+ oxidoreductase
KEGG reaction R01745

Equation
D-Glycerate + NAD+ <=> 2-Hydroxy-3-oxopropanoate + NADH + H+

Compounds
NAD+ (C00003, C21H28N7O14P2)
NADH (C00004, C21H29N7O14P2)
H+ (C00080, H)
D-Glycerate (C00258, C3H6O4)
2-Hydroxy-3-oxopropanoate (C01146, C3H4O4)

Substrate-product pairs
NAD+ / NADH (RC00001)
D-Glycerate / 2-Hydroxy-3-oxopropanoate (RC00099)

Pathways
Glyoxylate and dicarboxylate metabolism (map00630)
Metabolic pathways (map01100)

Enzymes
2-hydroxy-3-oxopropionate reductase (EC 1.1.1.60)

Orthologs
2-hydroxy-3-oxopropionate reductase (garR, glxR, K00042): E. coli glxR, garR

Comment
NADP+ (see R01747)

Cross-references
RHEA: 18848
